Copper-signaling pathways and molecular targets in mammalian biology
Copper signaling in the brain and beyond. Cheri M. Ackerman, et al. J Biol Chem. 2018 Mar 30;293(13):4628-4635. PMC5880129, F2

Copper-signaling pathways and molecular targets in mammalian biology. Left (Cancer Cell), stimulation of growth factor receptors (GFRs) or mutations in proto-oncogene protein B-Raf (BRAF) cause activation of the MAPK pathway, leading to phosphorylation of mitogen-activated protein kinase kinase (MAP2K1/2 or MEK1/2). MEK1/2 activation requires direct binding of cellular copper, which is supplied through the copper importer CTR1. Fully activated MEK1/2 phosphorylates MAPK or ERK, leading to tumor growth. Right (Adipocyte), activation of the β-adrenergic receptor (β-AR) causes recruitment of a G-protein (Gs) and activation of adenylyl cyclase (AC). Adenylyl cyclase converts adenosine triphosphate (ATP) to cyclic-adenosine monophosphate (cAMP), which activates downstream pathways leading to lipolysis. The pathway is shut down when cAMP is hydrolyzed by phosphodiesterase 3B (PDE). However, direct binding of copper to phosphodiesterase inhibits cAMP hydrolysis and maintains activation of the lipolysis pathway.
